Organism: Saccharomyces cerevisiae S288C
Location: Membrane; Multi-pass membrane protein
General function: Involved in transporter activity
Specific function: Component of the allantoate transport system

Metabolites
Allantoic acid

Gene Ontology
Component: integral to membrane; cell part; membrane part; intrinsic to membrane
Function: transporter activity
Process: transmembrane transport; establishment of localization; transport

References
PMID 3275614, PMID 8641269, PMID 16847258

Protein: Allantoate permease (DAL5, YJR152W, UniProt P15365)